LURAP1
Organism: Homo sapiens
Identifier: Q96LR2
Protein name: Leucine rich adaptor protein 1

Regulation collected from pathway and interaction resources:
- Binding partners, no direction known: AMOT [HINT, HuRI, IntAct; PMID 33961781, 31515488]; BLOC1S6 [HPRD, SPIKE; PMID 16189514, 17145710]; CCDC112 [HINT, HPRD, SPIKE; PMID 33961781, 16189514, 17145710]; DOCK10 [HPRD, SPIKE; PMID 16189514, 17145710]; HGS [HPRD, HuRI, IntAct, SPIKE; PMID 16189514, 32296183, 17145710]; PRPF31 [HINT, IntAct; PMID 25910212, 25416956]; SNAP29 [HINT, HPRD, IntAct, SPIKE; PMID 33961781, 16189514, 17145710]; THAP7 [HPRD, SPIKE; PMID 16189514, 17145710]; TXLNB [HINT, HuRI, IntAct; PMID 33961781, 25416956, 31515488, 32296183]; U2AF2 [HPRD, SPIKE; PMID 16189514, 17145710]

Intercellular roles and location: intracellular